Pathway figure: Proposed biosynthesis of zaragozic acid A 1
Paper: Identification and Heterologous Production of a Benzoyl-Primed Tricarboxylic Acid Polyketide Intermediate from the Zaragozic Acid A Biosynthetic Pathway. Nicholas Liu, et al. Org Lett. ;19(13):3560-3563. PMC5673471, F3

Caption: Proposed biosynthesis of zaragozic acid A 1. Clz14 is the HRPKS involved in the first steps of the biosynthesis. The domains and steps of Clz14 are shown as white arrows. HRPKS domain abbreviations: KS: ketosynthase; AT: acyltransferase; DH: dehydratase; MT: methyltransferase; ER: enoylreductase; KR: ketoreductase; ACP: acyl carrier protein.
